Fzd2 (MGI:MGI:1888513)
Organism: Mus musculus
Type: Gene Ontology causal activity model

Annotated activities:
- Fzd2 has Wnt receptor activity [direct assay: PMID 10893270]
- Fzd2 acts causally upstream of or within epithelial cell differentiation (occurs in stomach epithelium; results in acquisition of features of gut endothelial cell) [direct assay, genetic interaction: PMID 15809042]
- Fzd2 acts causally upstream of or within cell-cell signaling (occurs in stomach epithelium) [direct assay: PMID 15809042]
- Fzd2 acts causally upstream of or within muscular septum morphogenesis [genetic interaction: PMID 20940229]
- Fzd2 acts causally upstream of or within hard palate development (results in development of hard palate) [genetic interaction, mutant phenotype: PMID 20940229]
- Fzd2 acts causally upstream of or within Wnt signaling pathway, planar cell polarity pathway (part of neural tube closure; occurs in neural tube) [genetic interaction: PMID 20940229]
- Fzd2 acts causally upstream of or within cell-cell signaling (occurs in stomach mesenchyme) [direct assay: PMID 15809042]
- Fzd2 acts causally upstream of or within outflow tract morphogenesis [genetic interaction: PMID 20940229]
- Fzd2 acts causally upstream of or within sensory perception of smell [mutant phenotype: PMID 20940229]
- Fzd2 acts causally upstream of or within membranous septum morphogenesis [genetic interaction: PMID 20940229]
- Fzd2 acts causally upstream of or within cochlea morphogenesis [genetic interaction: PMID 20940229]
- Fzd2 acts causally upstream of or within inner ear receptor cell development (occurs in organ of Corti) [genetic interaction: PMID 20940229]
- Fzd2 acts causally upstream of or within ventricular septum morphogenesis [genetic interaction: PMID 20940229]
- Fzd2 has protein binding; input Tmed2 [physical interaction: PMID 35353806]
- Fzd2 has protein binding; input Ror2 [physical interaction: PMID 12839624]